Isoleucine (cpd15139) in ModelSEED biochemistry

formula C6H13NO2, charge 0, mass 131.0; SMILES CCC(C)C([NH3+])C(=O)[O-]; InChIKey AGPKZVBTJJNPAG-UHFFFAOYSA-N

KEGG C16434

Formed in:
- 3MOP + Valine <=> 3-Methyl-2-oxobutanoate + Isoleucine (rxn33938, EC 2.6.1.32)
- ADP [inside] + Isoleucine [outside] => ATP [inside] + Isoleucine [inside] (rxn34123)
- ADP [inside] + Isoleucine [inside] => ATP [inside] + Isoleucine [outside] (rxn34124)
Consumed in:
- H+ [outside] + Isoleucine [outside] <=> H+ [inside] + L-Isoleucine [inside] (rxn11110)